Cisplatin (part 1 of 34)
Homo sapiens, Comparative Toxicogenomics Database, MeSH D002945

Cisplatin results in increased expression of mRNA:
- ABCA12, ABCA13, ABCA2, ABCA7, ABCB9, ABCC2, ABCC5, ABCG2, ABCG4, ABHD14A, ABHD14A-ACY1, ABHD14B, ABHD15, ABHD6, ABTB3, ACAT1, ACAT2, ACER2, ACHE, ACTA2, ACTR1A, ADA, ADAM23, ADAMTS7, ADAP2, ADCY1, ADD3, ADGRE1, ADHFE1, ADRB2, AGBL2, AGBL5, AGTRAP, AHCY, AIF1L, AIFM2, AKAP19, AKIP1, AKR1B15, AKR1D1, ALDH1B1, ALDH3A1, ALDH4A1, ALDH5A1, ALDH7A1, ALOX5, ALS2CL, AMACR, AMER1, AMHR2, AMIGO1, AMOTL1, AMT, AMZ2, ANGPTL6, ANK1, ANKRA2, ANKRD13B, ANKRD29, ANKS1B, ANKS4B, ANO4, ANO8, ANXA4, AP1S1, AP3M2, APAF1, APBB3, APLF, APLP1, APOBEC3B, APOBEC3C, APOBEC3D, APOBEC3H, APOD, APOL1, APOL2, APOL6, APOLD1, APOO, APPL2, APTX, AQP11, AQP6, ARAP1, ARC, ARG2, ARHGAP22, ARHGAP30, ARHGAP8, ARHGEF37, ARIH2, ARIH2OS, ARL8A, ARPC2, ARRB1, ARSA, ARVCF, ASB16, ASB16-AS1, ASB9, ASIC1, ASS1, ATAT1, ATG13, ATG16L2, ATOX1, ATP1A1, ATP1A1-AS1, ATP23, ATP5MF-PTCD1, ATP5MJ, ATP6AP2, ATP6V0D2, ATP6V0E2, ATRAID, ATXN3, AZU1, B3GALT5, B4GAT1, BACE2, BBS1, BBS2, BBS4, BBS7, BCAP31, BCL10, BCO2, BEX4, BID, BIVM-ERCC5, BKGD, BLMH, BLNK, BLOC1S5-TXNDC5, BORCS7-ASMT, BPNT1, BRMS1L, BSCL2, BSN-DT, BTBD10, BTD, BTG2-DT, BTN3A1, BTN3A2, BTN3A3, C10orf95-AS1, C11orf24, C11orf87, C11orf96 (PMID 27392435)
- C12orf76, C15orf62, CLMB, C19orf73, C1GALT1C1L, C1orf116, C1orf74, C1R, C1S, C22orf23, C2orf66, C2orf68, DEMA1, C3, C5AR1, C7orf57, C9orf78, CA12, CABYR, CALCOCO1, CALCOCO2, CALML6, CAMK1, CAMK2G, CANT1, CAPN1, CASK, CASP1, CASP10, CASP6, CAST, CASTOR3P, CATIP, CAV1, CAVIN2, CBX7, CCDC117, CCDC134, CCDC159, CCDC162P, CCDC163, CCDC178, CCDC18-AS1, CCDC3, CCDC34, CCDC43, CCDC51, COA3, CCDC63, CCDC69, CCL26, CCND3, CCNF, CCS, CD44, CD46, CD68, CD82, CD83, CDAN1, CDC42BPG, CDCA7, CDH10, CDH24, CDIN1, CDIP1, CDK3, CDK5R2, CDKL1, CDNF, CEACAM1, CEBPZOS, CELF2, CEMIP2, CENPW, CEP43, CEP76, CEP85L, CERS6, CERS6-AS1, CES2, CFAP107, CFAP251, CFAP52, CFAP68, CFAP74, CFAP96, CFHR3, CFL1P1, CFLAR-AS1, CGB7, CHADL, CHMP3, CHRM4, CHRNA7, CHRNA9, CHRNE, CHST1, CHST14, CHST3, CIAO2A, CIB1, CILK1, CIMAP1C, CIPC, CITED1, CKAP5, CKB, CLCA2, CLDN7, CLEC4GP1, CLEC7A, CLTRN, CMTM7, CNFN, CNIH4, COIL, COL15A1, COL17A1, COL9A2, COMMD3-BMI1, COPS7A, COPS7B, COQ10A, COQ3, COQ6, CORO1A, CORO2A, CORO6, COX14, COX7A1, CPA4, CPE, CPM, CPOX, CPSF4, CPSF4L, CPT2, CRACDL, CRACR2B, CRB2, CRIP1, CRIP3, CRISPLD2, CRLF1, CROCCP3, CROT, CRTAC1, CRTAP, CSDC2 (PMID 27392435)
- CSKMT, CSNK1G1, CSNK1G2-AS1, CSNK2A3, CSNK2B, CST3, CSTA, CT62, CTDSPL, CTNNBIP1, CTR9, CTSF, CTSH, CTSS, CXCL14, CXCR2, CXXC5, CYB561D1, CYB561D2, CYFIP2, CYGB, CYP2S1, CYP4F11, CYP4F29P, CYP4F3, CYSRT1, DAB2IP, DACT3, DBNDD1, DCAKD, DCTN5, DCXR, DDT, DDTL, DDX11L2, DDX59, DECR2, DEF6, DEFB1, DEFB109A, DEPDC7, DERA, DGAT1, DHFR2, DHRS1, DHRS13, DHRS7, DLGAP1-AS1, DMRTA1, DNAAF19, DNAAF3, DNAI3, DNAJA1, DNAJB1, DNAJB5, DNAJC18, DNAJC30, DNAJC8, DNASE1L1, DOCK8, DOCK8-AS1, DOLK, DPAGT1, DPY19L2P2, DPYSL4, DPYSL5, DQX1, DRAXIN, DRC10, DSC3, DSE, DSEL, DTX4, DUBR, DUXA, DYNC2I2, E2F7, EBI3, ECHDC2, EEF1E1-BLOC1S5, EEIG1, EFCAB10, EFCAB11, EFNA3, EFNA4, EFNB1, EGLN3, EGR2, EHD3, EHF, EHHADH, EI24, EID2B, EIF2AK4, EIF2D, ELAC1, ELF3, ELK2AP, ELL3, ELMO2, ELOVL3, EMILIN3, EML2, EML2-AS1, EMX1, ENDOD1, ENTPD1, ENTPD5, EOMES, EPB41L1, EPCIP-AS1, EPDR1, EPHB3, EPHB4, EPHX1, EPHX2, EPN3, EPS8L2, ERAP1, ERAP2, ERI2, ERVMER34-1, ESRP2, ESYT2, ETFBKMT, ETHE1, ETV6, EVA1C, EXT2, EZH1, F11R, F2RL2, F8, FADS1, FADS3, FAH, FAM120A2P, FAM131C, FAM13C, FAM149A, FAM162A, FAM168A, FAM171B, FAM185A, MIMS2, FAM217B, FAM25A, SACK1D, TSLIG3C, FAXDC2 (PMID 27392435)
- FBH1, FBLN5, FBXL2, FBXL21P, FBXL9P, FBXO2, FBXO34, FBXO44, FBXO48, FBXW7, FCGRT, FCHO2, FCHSD2, FDPSP2, FECH, FERMT1, FEZ1, FGF18, FGFBP3, FIG4, FITM2, FKBP1A, FLACC1, FLRT1, FLT1, FLT3LG, FLVCR1-DT, FMN1, FNDC4, FNTB, FOXL2NB, FOXS1, FRMD3, FRMD8, FRZB, FXN, FXYD2, FXYD3, G6PC3, GAA, GABARAPL2, GABRD, GABRQ, GAD1, GALE, GALM, GALNT11, GALNT12, GALNT18, GALNT5, GAMT, GANC, GARNL3, GAS2L1, GAS6-AS1, GASK1B, GATA2, GATM, GCH1, GCHFR, GCNT3, GDE1, GEMIN8, GGCT, GGT1, GID4, GINS4, GIPR, GIT1, GJA3, GJD3, GK, GKN1, GLB1L, GLDC, GLE1, GLMP, GLS2, GLT8D1, GLTP, GM2A, GMFG, GMNN, GNAI2, GNAS-AS1, GNPTAB, GOLGA8IP, GPC4, GPD1L, GPHN, GPR155, GPR3, GPR87, GPSM2, GPX1, GPX2, GPX3, GRAMD1C, GRAMD4, GREB1, GRHL1, GRHL3, GRIN2C, GRIN3B, GRIP2, GRTP1, GSDME, GSEC, GSS, GSTO1, GSTP1, GTF3A, H19, H2AC7, H2BC11, HACL1, HAGLR, HAPLN3, HBQ1, HCAR2, HDDC3, HEATR3, HECTD2-AS1, HENMT1, HES2, HES6, HEYL, HGSNAT, HHAT, HIBCH, HIC2, HILPDA, HINT2, HIPK3, HLA-DMA, HMGB3, HOGA1, HOXA10, HOXA5, HOXB13, HOXC10, HOXC5, HPN, HPSE, HPX, HROB, HS3ST6, HSD11B1L, HSD17B7, HSD17B8 (PMID 27392435)
- HSDL2, HSF2BP, HSP90AA1, HSPA12A, HSPA8, HSPB1, HYAL2, HYAL3, HYKK, ICOSLG, ID1, IDH1, IDH2, IDO1, IDUA, IFI16, IFI30, IFI35, IFI6, IFIT1, IFIT2, IFIT3, IFT20, IFTAP, IGDCC4, IGF2, IGFL2, IGSF9B, IKBKB, IKBKE, IKZF5, IL12RB1, IL1RAP, IL20RB, IL7, ILDR2, IMP3, ING4, INKA1, INO80B-WBP1, INO80C, INPP1, INPP5D, INPP5F, INPP5J, INSYN2A, IP6K3, IPO13, KLHL27, SNHG14, IQANK1, IRAK4, IRF1, IRF2, IRF5, IRGQ, ITGA2B, ITGA6, ITGAM, ITIH5, ITPKC, JAG2, JCAD, JTB, JUP, KANK3, KANSL1-AS1, KANSL2, KAT2A, KCNA7, KCNB1, KCNC4, KCNJ5-AS1, KCNS2, KCTD11, KCTD12, KDM7A-DT, KHK, KIAA0040, KIF20A, KIF3B, KITLG, KLF11, KLHDC2, KLHDC9, KLHL12, KLHL30, KLHL7, KLHL7-DT, KLLN, KLRG2, KPNA6, KRABD3, KREMEN2, KSR1, LACC1, LAMC3, LAMP3, LAMTOR2, LAPTM4B, LCE1B, LCE1E, LCE1F, LCN2, LDB1, LDLRAP1, LENG9, LFNG, LGALS3, LGALS3BP, LGALS9, LHX3, LHX6, LIAS, LIG1, LILRA5, LIMA1, LIMD2, LINC00102, LINC00311, LINC00324, LINC00511, LINC00515, LINC00663, LINC00839, LINC00847, LINC00858, LINC01011, LINC01089, LINC01133, LINC01139, LINC01164, LINC01193, LINC01270, LINC01569, LINC01588, LINGO1, LIPE, LIPT1, LIPT2, LMO7, LMOD3, LONP2, LPAR6, LPCAT3, LPIN3, LRP10, LRP4, LRRC28, LRRC75B (PMID 27392435)
- LSM2, LTA4H, LUZP1, LY6G5B, LY86-AS1, LYNX1, LYPLA2, LYRM9, LYSMD2, LYSMD4, MACF1, MAFA, MAFB, MAGEB6, MAGED1, MAGED2, MAGEE1, MAGEH1, MAK, MAN2B1, MANCR, MANSC1, MAP2K6, MAP3K12, MAP3K14-AS1, MAP3K8, MAP4K2, MAP6D1, MAP7D2, MAPDA, MAPK11, MAPKAPK3, MAPKBP1, MAPRE3, MARCHF8, MARCO, MARVELD1, MARVELD3, MAST3, MAST4, MAT2A, MAT2B, MBTPS1, MCOLN2, MDFIC, MDH1, MDP1, MED20, MED23, MEG3, MEGF6, MERTK, MEST, METTL27, METTL8, MFNG, MGARP, MGME1, MGST2, MICALL1, MID1IP1, MIEN1, MINDY3, MINK1, MIR1282, MIR221, MIRLET7D, MLEC, MLF2, MLH1, MLLT10P1, MLXIPL, MMAA, MMP28, MNX1-AS1, MOB3C, MOCOS, MOCS2, MORC4, MORN4, MPI, MPV17L2, MR1, MRAS, MRI1, MRM1, MRPL18, MRPL39, MRPS6, MTA2, MTCH2, MTNAP1, MTRES1, MTRNR2L3, MTURN, MUSTN1, MXI1, MYCBP, MYCBPAP, MYEOV, MYLK, MYO18A, MYO5A, MYO6, MYPOP, NAA80, NADSYN1, NAGS, NANOS1, NANP, NAP1L4, NAPSA, NBEAP1, NBPF3, NCAPD2, NCR3LG1, NCRUPAR, NCS1, NCSTN, NDE1, NDRG2, NDRG3, NDRG4, NDUFA6-DT, NDUFB2, NDUFS3, NDUFV3, NECTIN4, NEFL, NEFM, NEU3, NEURL1B, NFATC3, NGFR, NHERF1, NHERF2, NHLRC1, NIBAN2, NICN1, NID1, NIPAL3, NIPAL4, NIPSNAP3B, NIT2, NKD2, NKX1-2, NLRP1, NLRX1, NME1, NMRAL2P (PMID 27392435)
- NMRK1, NNAT, NOL4L, NOP10, NOP14-AS1, NOTCH3, NPAS1, NPL, NPPC, NPR1, NPRL2, NPTX1, NR0B1, NR2C2AP, NRAV, NRP2, NSG1, NT5DC1, NT5DC3, NTAN1, NTF4, NTN1, NTRK1, NUDT13, NUDT5, NUDT8, NUP62CL, NUPR2, NUTF2, NXPE3, OAS1, OAS3, OAZ2, OLAH, OLMALINC, OPRL1, OR1F1, ORAI3, ORMDL2, OSBPL7, OSGEPL1, OST4, OTUB2, OTULINL, OXA1L, OXSR1, P2RY1, P2RY2, P2RY6, P3H2, P4HA2, PA2G4, PACSIN2, PADI1, PADI3, PALMD, PANK1, PANK4, PANX1, PAQR7, PARD6G, PARP10, PARP3, PARS2, PBXIP1, PCBP4, PCDH9, PCDHB11, PCDHB15, PCDHB2, PCDHB6, PCLAF, PCMTD2, PCNA-AS1, PDCD4-AS1, PDCL3, PDE4A, PDE4C, PDE6D, PDPR, PELI3, PEX7, PFN4, PGAP1, PGAP2, PGF, PHF7, PHOSPHO2-KLHL23, PHYH, PI4KAP1, PI4KAP2, PI4KB, PIAS3, PID1, PIGF, PIGV, PIGZ, PIK3C2B, PIK3R3, PIM2, PIP4K2B, PIR, PITPNC1, PLA2G4B, PLAAT3, PLAT, PLCL2, PLCXD2, PLD3, PLD5, PLD6, PLEKHA1, PLEKHA8, PLEKHG1, PLLP, PLPPR3, PLTP, PLXNB3, PMEL, PML, PMS2, PMS2P4, PNP, PNPLA3, PNPO, PODXL, POFUT3, POLA2, POLH, POLR2G, POLR2H, POLR3GL, POM121L8P, POMGNT1, POMGNT2, POP4, POP5, POPDC1, PORCN, POU3F1, PPIA, PPM1A, PPM1J, PPM1M, PPP1R3C, PPP2R2B, PPT2, PPY, PRAP1, PRCD (PMID 27392435)
- PRCP, PRDM13, PRDM15, PRDX1, PRDX2, PRICKLE3, PRICKLE4, PRKACA, PRKAG1, PRKCD, PRKCQ, PRKCQ-AS1, PRKD2, PRKG2, PRKX, PROCR, PRODH, PRORSD1P, PRPS2, PRPSAP2, PRR13, PRR15L, PRR5, PRRG1, PRRT2, PRSS57, PRUNE1, PRXL2A, PSCA, PSMA2, PSMB6, PSMB8, PSMB8-AS1, PSME2, PSPH, PTAFR, PTBP3, PTDSS1, PTGDR2, PTGES, PTGR2, PTK7, PTPN3, PTPN6, PTPRB, PTPRE, PTPRU, PTTG1, PVRIG, NECTIN1, PXDN, PYCARD, PYGL, QARS1, QTGAL, RAB26, RAB37, RAB5B, RAB6B, RAB29, RABGGTA, RABL2A, RAD51C, RALGAPB, RALGDS, RAP2B, RAPGEF3, RARG, RASAL1, RASL11A, RASSF4, RASSF5, RBL2, RBM22, RBM45, RBPMS2, RCCD1, RDH10, REEP2, REEP4, RERG, RETREG1, RETSAT, RFPL2, RFX5, RGMA, RGS16, RGS19, RHBDD1, RHBDF2, RHNO1, RHOD, RILP, RILPL2, RINL, RIPPLY3, RNASEL, RNASET2, RNF114, RNF135, RNF144B, RNF150, RNF185, RNF19B, RNFT2, RNPEP, RNU12, RNU6ATAC, ROM1, ROPN1L, RPL13AP3, RPL23A, RPL23P8, RPL34, RPL39, RPPH1, RPS10-NUDT3, RPS10P7, RPS24, RPS27, RPS29, RPS2P32, RPS4X, RPS6KA1, RPUSD3, RRAD, RRM1, RSAD1, RTL5, RTL9, RTRAF, RUSC1, RWDD2B, RYK, S100A1, S1PR3, S1PR5, SAMM50, SBK1, SCAMP5, SCARF1, SCARNA10, SCARNA16, SCD5, SCHIP1, SCNN1A, SCNN1G, SCPEP1, SCYL3, SDC1 (PMID 27392435)
- SDC3, SDHA, SDHAF4, SDHC, SEC14L2, SEC22A, SEC24B-AS1, SEC31B, SEC61A1, SEMA3F, SENP8, SEPT5-GP1BB, SEPTIN3, SEPTIN4, SEPTIN5, SEPTIN8, SERINC5, SERPINB7, SERPINF1, SETD3, SFRP4, SFXN2, SFXN5, SGK2, SH2B3, SH2D2A, SH3BP2, SH3GLB2, SHFL, SHROOM3, SIAE, SIDT1, SIDT2, SIGLEC14, SIRT2, SIRT4, SKIC8, SLC16A12, SLC25A15, SLC25A17, SLC25A21-AS1, SLC25A30, SLC25A45, SLC29A1, SLC29A3, SLC29A4, SLC2A12, SLC2A14, SLC35D1, SLC36A2, SLC37A1, SLC37A4, SLC41A1, SLC44A5, SLC46A1, SLC47A1, SLC48A1, SLC4A11, SLC4A8, SLC50A1, SLC51B, SLC52A1, SLC5A3, SLC60A1, SLC66A1LP, SLC6A6, SLC8B1, SMAD3, SMAD5-AS1, SMAP2, SMG6, SMG8, SMIM3, SMO, SMPDL3B, SMTNL2, SMUG1, SNAI3, SNAI3-AS1, SNCB, SNCG, SNHG16, SNHG4, SNORA10, SNORA21, SNORA22, SNORA23, SNORA24, SNORA3A, SNORA31, SNORA2C, SNORA3B, SNORA48, SNORA49, SNORA52, SNORA54, SNORA60, SNORA61, SNORA70, SNORA74A, SNORA9, SNORD10, SNORD116-22, SNORD116-4, SNORD12, SNORD124, SNORD15B, SNORD16, SNORD17, SNORD22, SNORD34, SNORD45A, SNORD4A, SNORD4B, SNORD59A, SNORD63, SNORD84, SNORD94, SNORD95, SNORD96A, SNRPC, SNTB2, SNX1, SNX2, SNX21, SNX22, SOCS1, SORBS1, SOX7, SOX8, SP6, SPAG1, SPAG5-AS1, SPICE1, SPIDR, SPMIP9, SPR, SPRYD4, SPTSSA, SRA1, SRD5A3, SRGAP3, SRPK3, SRPX, SRSF5, SSR4P1, ST3GAL4, STAG3, STARD5, STARD9 (PMID 27392435)
- STAT2, STAT3, STAT4, STEAP2, STMN3, STN1, STON2, STOX2, STRADA, STRADB, STX6, STXBP3, SUGCT, SULF2, SURF1, SUSD6, SYK, SYN2, SYNE2, SYNM, SYT17, SYT8, TAB3, TACC1, TAF3, TATDN3, TAX1BP3, TBC1D14, TBC1D2, TBC1D31, TBC1D8, TBX15, TBXT, TCAIM, TCEA3, TCEANC, TDP1, TEAD3, TENT5C, TEX101, TEX264, TGFA, TGIF2-RAB5IF, TGM1, TGS1, THSD1, THYN1, TIMP4, TINCR, TINF2, TLCD1, TLE4, TLE6, TLR3, TLR4, TM4SF19-DYNLT2B, TM7SF2, TM7SF3, TMCC2, TMCC3, TMCO6, TMEM107, TMEM117, TMEM120B, TMEM127, TMEM138, TMEM145, TMEM150A, TMEM151A, TMEM179B, TMEM198B, TMEM237, TMEM243, TMEM253, TMEM256, TMEM40, TMEM52, TMEM63A, TMEM63B, TMEM68, TMEM69, TMEM80, TMEM8B, TMEM92, TMEM98, TMIGD2, TMOD2, TMPRSS7, TMT1A, TMT1B, TMTC4, TNFSF14, TNNI2, TNNI3, TOR1A, TOR2A, TOR3A, TP53I11, TP53I13, TPCN2, TPSG1, TPTE2P5, TRAF1, TRAF3IP2, TRAK1, TRAK2, TRANK1, TRAPPC3, TRIM22, TRIM26, TRIM3, TRIM32, TRIM34, TRIM35, TRIM38, TRIM66, TRIM67, TRIM8, TRMT2B, TRPT1, TSACC, TSC22D3, TSKU, TSPAN1, TSPAN18, TSPAN33, TSPEAR-AS2, TTC12, TTC39C, TTLL6, TTYH2, TTYH3, TUB, TWF2, TXLNA, TXN2, TYMSOS, TYSND1, UBE2D4, UBE2L6, UBL7, UCP2, UNC119, UNC93B1, UQCRBP1, URB1-DT, UROS, USB1, USH1C, USP18 (PMID 27392435)
- VAMP2, VAMP5, VAMP8, VANGL2, VCAN, VCF1, VDAC3, VIPAS39, VRK3, VSIG1, VSIR, VWA7, VWCE, WASHC2A, WDR41, WDR59, WDR77, WHRN, WIPI2, WNT10B, WNT11, WNT9A, WRAP73, WWP1, XDH, XKR8, YPEL3, ZBED5-AS1, ZBTB5, ZC3HAV1, ZC4H2, ZDHHC16, ZDHHC22, ZDHHC4, ZDHHC9, ZFP64, ZFP90, ZFYVE1, ZMIZ1-AS1, ZMYND8, ZNF114, ZNF18, ZNF19, ZNF239, ZNF280A, ZNF30, ZNF337, ZNF385A, ZNF436-AS1, ZNF483, ZNF488, ZNF540, ZNF559-ZNF177, ZNF561-AS1, ZNF589, ZNF618, ZFP69B, ZNF674-AS1, ZNF691, ZNF692, ZNF706, ZNFX1, ZSCAN2 (PMID 27392435)
- AACS, ABHD16A, ABHD3, ABI3, ACAA1, ACACB, ACADM, ACP5, ACSL1, ACSS2, ACTR10, ACVR2B, ADAP1, ADORA2A, ADORA3, AGFG2, AGPAT2, AKR7A2, ALDH9A1, ALDOC, ALOX5AP, ANKEF1, ANKMY2, ANKRD22, ANKRD9, ANXA1, ANXA5, ANXA6, AP1S2, AP2S1, ARAP3, ARHGAP5, ARHGEF19, ARL2BP, ARPC5, ARRB2, ARRDC3, ARRDC4, ASB2, ASF1B, ASH2L, ASL, ASNS, ATP2B1, ATP2C1, AUNIP, B3GNT2, B3GNT5, BARD1, BCL7C, BDH2, BIN2, BIRC3, BLM, BLOC1S2, BLVRB, BMAL2, BMF, BNIP3L, BORCS6, BRCA2, BTG3, BUD13, C12orf57, C14orf93, C19orf25, C19orf38, C19orf48P, C22orf46P, C3AR1, C4orf33, C5orf34, CACNA2D4, CALHM2, CAPG, CARD19, CARHSP1, CARS1, CASP8AP2, CBS, CBX2, CBX4, CCDC15, CCDC167, CCDC174, CCDC71L, CCDC88B, CCHCR1, CCL2, CCL23, CCL4, CCNE1, CCNG2, CCP110, CCR1, CCR2, CD101, CD244, CD300A, CD300C, CD300LF, CD48, CD53, CD55, CD58, CD86, CDC25A, CDC42EP3, CDC45, CDC6, CDC7, CDCA4, CDCA5, CDK2, CDK4, CDKN2AIP, CDKN2C, CDKN2D, CDT1, CEBPB, CEBPG, CENPB, CENPI, CENPK, CENPM, CENPQ, CENPU, CEP19, CEP57, CFAP20, CFP, CGAS, CHAF1A, CHAF1B, CHASERR, CHCHD2, CHI3L1, CHMP1A, CHN2, CHPF, CKS1B, CLEC12A, CLEC5A, CLGN, CLIC4, CLSPN, CMPK2, COMMD4, COPS3, CORO1C (PMID 27594783)
- COX8A, COXFA4, CPPED1, CPXM1, CREBL2, CSRNP1, CSRP1, CTNNAL1, CXCL8, CXCR4, CYB5A, CYB5B, CYB5R1, CYBA, CYBB, CYBRD1, CYLD, CYTH1, CYTH2, CYTH4, CYTIP, DAPP1, DBI, DBN1, DCK, DCLRE1A, DCPH1, DCTN3, DECR1, DENND5A, DGCR6, DGCR6L, DHFR, DHX58, DLG5, DLX1, DMXL2, DNAJC1, DNAL4, DNASE2, DOK2, DONSON, DPY19L1, DPYSL2, DSCC1, DSG2, DSN1, DTL, DTYMK, DUSP10, DUSP16, DYNLT1, DYNLT3, E2F2, E2F8, EAF2, EBP, ECI1, ECI2, EEPD1, EFL1P1, ELP6, EMILIN1, EMILIN2, ENKD1, ENSA, EPB41L3, EPHB6, ERBIN, ERN1, ESCO2, ETFB, ETV5, EXO1, EXO5, EXOG, EZH2, FADS2, FAM107B, FAM111A, FAM111B, FAM135A, FAM184A, FAM43A, FAM86B3P, FANCD2, FANCI, FBF1, FBXO5, FBXW4, FCAR, FCGR1BP, FCGR2A, FDPS, FDX1, FEN1, FERMT3, FERRY3, FGD3, FGFRL1, FGR, FIGNL1, FKBPL, FLOT1, FLT3, FLT4, FN3KRP, FOSL2, FOXJ2, FPR2, FSCN1, FST, FZD1, GAB2, GAS7, GBP2, GDAP1, GGH, GGT3P, GGTLC2, GIMAP2, GIMAP6, GINM1, GINS2, GINS3, GLIPR2, GMPR2, GNA11, GNB5, GPR132, GPR183, GPR35, GPR65, GPR68, GPRC5C, GPT2, GRN, GRPEL2, GSAP, GSTCD, GSTM3, GTF3C5, GTPBP2, GUK1, GZF1, H2AC25, H2AX, HAAO, HACD3, HAL (PMID 27594783)
- HAT1, HAUS1, HAUS2, HAUS5, HCK, HDAC5, HEBP1, HELLS, HERC5, HEXB, HIVEP2, HMCES, HMGCL, HPD, HS1BP3, HSCB, HVCN1, ICAM2, ICAM3, IFI27L2, IFT25, IFT70A, IGBP1, IGFBP2, IGSF8, IL10RA, IL10RB, IL13RA1, IL18, IL23A, IL27RA, IL9R, INAVA, IPMK, IQCB1, IQCC, IQGAP3, IRAG2, IRF2BPL, ISL2, ITGAL, ITGB7, ITM2A, ITM2B, ITPRIP, JAG1, JAML, JDP2, JOSD1, JPH1, JUNB, JUND, KANK2, KATNAL1, KCNE3, KGD4, KIF15, KIF21A, KIF21B, KIF24, KIF2C, KLF10, KLHL22, KLHL25, KLHL5, KMT5C, KRT16, KRT17, LAGE3, LAT, LETMD1, LGALS1, LGALS12, LIMK2, LIN37, LIN54, LIN9, LINC03040, LIPA, LIPN, LITAF, LMAN2L, LONRF1, LPGAT1, LPIN1, LPIN2, LPL, LRG1, LRP11, LRP12, LRRC37B, LRRC42, LRRC57, LRRC8C, LRRCC1, LTB, LYZ, MACROH2A1, MAGEB2, MAGEF1, MASTL, MCEMP1, MCM10, MCM3, MCM5, MCM7, MCM8, MCMBP, MCUB, SAXO6, MELK, METTL9, MEX3B, MEX3C, MEX3D, MGAT3, MICAL1, MICALL2, MICB, MMD, MND1, MNS1, MOV10, MPC2, MPZ, MPZL3, MRPS11, MSH2, MT1X, MTHFD2, MVK, MYBL2, MYBPH, MYL12A, MYL6, MYO1B, NAAA, NABP1, NAGA, NAGK, NAMPT, NAT14, NCAPG2, NCAPH2, NCF1, NCF1B, NCF1C, NDC80, NDFIP2, NDUFA6 (PMID 27594783)
- NDUFB1, NEDD9, NEIL3, NENF, NEU1, NFE2L2, NFIL3, NFKB2, NFKBIA, NFKBIL1, NFU1, NIBAN1, NIPSNAP3A, NKG7, NOTUM, NQO1, NRIP3, NUDT21, NUP58, OBSL1, OGFOD2, OGFRL1, ORC1, ORC6, ORM1, OSCAR, OSER1, OXCT1, P2RX4, PAG1, PAK1, PANK2, PAPSS1, PAQR4, PARP14, PARP16, PARP2, PBK, PCGF6, PCK2, PCTP, PCYOX1L, PDE4B, PDLIM7, PDRG1, PEA15, PELI1, PELI2, PFKFB4, PGLS, PGRMC1, PHF13, PHGDH, PHTF1, PI4K2B, PICK1, PIGX, PIM1, PIP4P2, PJA1, PKMYT1, PKN1, PLA2G15, PLAU, PLAUR, PLCG1, PLEK, PLEKHF2, PLEKHG4, PLEKHO2, PLOD1, PLSCR1, PMM1, PNPLA8, POC1A, POGLUT3, POLA1, POLD3, POLQ, PPCDC, PPIL3, PPP1R15A, PRAG1, PREX1, PRIM1, PRKD3, PSMC3, PSMC3IP, PTGER4, PTGFRN, PTGS1, PTPN12, PTPRC, PTX3, PVR, PXMP2, PXMP4, PYM1, RAB23, RAB27A, RAB33B, RAB3D, RAB8B, RAD51, RAD51AP1, RANBP9, RAP2A, RASSF1, RASSF7, RBMX2, RCBTB2, RCN1, RDX, RECQL4, RELB, RFC1, RFC2, RFC5, RGL4, RGS18, RHOBTB2, RHOBTB3, RHOH, RIBC2, RIN1, RMI2, RNASE6, RNASEH2A, RNF146, RNF25, RNF41, RP2, RP9, RP9P, RPA2, RPA3, RPS5, RPSA, RRM2, RTL6, S100A4, S100A9, SAE1, SAMHD1, SAMSN1, SANBR, SAP30, SARNP, SBDSP1, SCARB2 (PMID 27594783)
- SCCPDH, SDCBP, SDF2, SEC11A, SEL1L3, SEMA4C, SEPHS2, SELENOW, SERPINB6, SERPINH1, SETD7, SFR1, SFXN3, SGMS2, SH3TC1, SHCBP1, SHMT2, SHOX2, SIGLEC10, SIGLEC12, SIGLEC5, SKA1, SKA2, SKIL, SLA, SLAMF6, SLBP, SLC1A4, SLC22A15, SLC25A1, SLC25A14, SLC25A24, SLC25A25, SLC2A3, SLC2A5, SLC2A6, SLC2A8, SLC38A1, SLC38A2, SLC43A2, SLC4A2, SLC66A1, SLC66A3, SLC7A11, SLF1, SLF2, SLFN13, SMAD7, SMCO4, SMIM13, SMPD1, SNHG32, SNRNP25, SNRPG, SNX10, SOAT1, SPATA13, SPC24, SPC25, SPECC1L, SPEG, SPINT1, SQOR, SQSTM1, ST14, ST3GAL1, STAMBPL1, STAR, STK38L, STX11, STX3, SUCNR1, SUZ12, SWAP70, SWI5, SYF2, TAGAP, TBL1X, TCAF1, TCEAL1, TCF19, TEDC1, TEDC2, TERC, TES, TEX30, TFE3, TFEB, TGM5, TIFA, TIMELESS, TIPARP, TJP2, TK1, TLR1, TMEM106C, TMEM14A, TMEM14C, TMEM154, TMEM170B, TMEM250, TMEM268, TMEM52B, TMEM59, TMEM79, TMEM9, TMSB10, TMX4, TNFAIP2, TNFAIP3, TNFRSF14, TOPORS, TPI1, TPM4, TPMT, TRAIP, TRAPPC6B, TREML2, TRIM36, TRIP10, TSC22D1, TSEN34, TSPAN17, TSPAN3, TSPYL2, TSPYL4, TUBA1A, TUBA4A, TUFT1, TWSG1, TXNDC16, TXNIP, TYRO3, TYROBP, UBALD2, UBE2T, UBR7, UBXN11, UFC1, UFD1, UHRF1, UNG, USP11, USP44, USP53, VDR, VILL, VLDLR, WDHD1, WDR53 (PMID 27594783)
- WDR54, WDR76, WDR91, XRCC1, XRCC3, ZBTB21, ZBTB47, ZBTB7B, ZC3H12A, ZC3H8, ZDHHC13, ZFAND2B, ZFAS1, ZFYVE19, ZIK1, ZNF181, ZNF200, ZNF217, ZNF223, ZNF227, ZNF230, ZNF274, ZNF347, ZNF350, ZNF367, ZNF396, ZNF410, ZNF44, ZNF441, ZNF443, ZNF506, ZNF525, ZNF530, ZNF597, ZNF627, ZNF641, ZNF672, ZNF674, ZNF700, ZNF713, ZNF773, ZNF823, ZNF829, ZNF836, ZNF93, ZWILCH, ZWINT (PMID 27594783)
- AK1, AKR1B10, ALG2, ANG, ARHGAP10, AVPI1, BAG1, BCL2A1, BLCAP, BRD2, BTG1, BTG2, C21orf91, C3orf52, CDK2AP1, CDK2AP2, CEBPD, CHAC1, CHCHD7, CLP1, CMBL, CMSS1, CNIH3, COQ8A, CRELD2, CTH, DLX2, DNAJB11, DNAJB4, DUSP11, DUSP14, DYRK3, EEF1AKMT3, EIF1B, ELAPOR1, ERFE, FAM53C, FDXR, FMNL2, FOXC1, FOXF2, FUCA1, GCC1, GFPT1, GLS, GOT1, GP1BB, GPAT3, GRPEL1, HEXIM1, HEY1, HMOX1, HOXA9, HOXC13, HSPA1A, HSPA1B, HSPA5, HSPA6, ID2, IL11, IL12A, IRX2, ISCU, ISG15, LRRTM2, MANF, MAP1LC3B, MBD4, MIR22HG, MRPL49, NCBP2, NIFK, NKX2-5, NKX3-1, BAMBI, NOCT, NOPCHAP1, NSMCE2, NXF1, OSGIN1, OSR2, PLK3, PMAIP1, PPIF, PRKAA1, PUS3, RBM18, RBM38, RGS3, RPUSD2, RSRC1, SAC3D1, SAT1, SDF2L1, SEC62, SELENOK, SELENOS, SERP1, SERPINB5, SERPINB8, SERTAD1, SESN1, SETMAR, SLC30A1, SLC30A3, SLC35E3, SLC35E4, SLC39A14, SLC61A1, SNAI2, SRSF6, SRXN1, SS18L2, TAP1, TENT5A, TGFB3, THAP10, TM2D2, TMEM47, TMEM50B, TNFSF9, TOB1, TP53I3, TP53INP1, TRAF4, TREM2, TRIAP1, TRIB3, TRIM4, TSPAN10, TUBB, UAP1, UBIAD1, UGDH, ULBP2, UQCC4, VASN, WDR70, XBP1, ZFAND2A, ZIC2, ZNF195, ZNF319, ZNF503, ZNF79 (PMID 19561079)
- ABCB6, AGRN, AK3, AK4, AKR1C2, ALDH1A3, ALDOA, ANGPTL4, ARLN, ASTN2, ATAD2, AURKB, BCAR3, BCAT2, BCL3, CAMKK2, CCNE2, CERS5, CLIP4, COCH, CTSC, CTTN, CYP1B1, DDX24, DNAJB2, DPM3, DPP9, DUSP22, DUSP5, EDA2R, ENO2, EXOC7, MIMS1, FAM89A, FBXO22, GABARAPL1, GARS1, GBE1, GORASP1, H1-2, IARS1, ITGB1, KEAP1, KRT19, LAMA3, LRATD2, MTFP1, NTPCR, OXSM, PDIA5, PDK4, PDLIM1, PMEPA1, PPFIBP1, PRC1, PSAT1, PYCR1, RAB31, RFFL, RIT1, RLF, RRP12, RSL1D1, SARS1, SIAH2, SIVA1, SLC1A5, SLC1A7, SLC25A20, SLC2A1, SLC2A11, SLC3A2, SLC7A1, SLC7A5, SPRY1, SPSB1, TALDO1, TAOK1, TBXAS1, TNFAIP8, TOP1, TRAFD1, UBE2G2, VARS1, WARS1 (PMID 25596134)
- ADM, AEN, BHLHE40, C1orf162, CCL20, CCN2, CCNA2, CDK5R1, CLK1, CYCS, EGR1, EIF5, FOS, FSTL3, G6PD, GADD45B, GADD45G, GDNF, HAMP, HES1, HMMR, HSD17B10, HSPA2, KLF6, MAFG, MAPK1IP1L, NDRG1, ORC3, PLK1, POLG2, PPARD, RPL13AP5, SNRPB, SOCS3, SPTLC1, SRSF1 (PMID 33545341)
- AMY2A, AMY2B, ATG12, CCNG1, CKS2, CCN2, CYP1A2, CYP4F2, DYNLL1, FCER1G, FOXA1, GLUL, H2BC14, H2BC21, HMGCS2, IRF7, KCTD9, KLF5, MAPK13, NET1, NR1D1, NR1I3, PIK3AP1, POC1B-GALNT4, SLC6A8, ELOC, TUBB6, UBB, ZNF165 (PMID 38498338)
- ATF3, BCL6, DDB2, DDIT4, DUSP1, GDF15, IER3, IER5, IGFBP3, INKA2, LIF, NINJ1, PIDD1, PLK2, PPM1D, PRDM1, PRKAB1, RPS27L, SCN3B, SERPINE1, SESN2, SFN, TIGAR, TNFRSF10A, TNFRSF10C, TNFRSF10D, TP53TG1, XPC, ZMAT3 (PMID 21532991)
- ABHD4, CRIP2, CRYAB, DGKA, ICAM1, IER2, MDM2, NMB, NR4A1, PERP, PHLDA3, PLEKHB2, PLIN2, QDPR, RBP1, S100A6, SDC4, SERPINE2, SLC39A4, SMOX, SYTL1, TUSC2 (PMID 24280081)
- ARPC1A, ARPC1B, ARPC4, ATM, CCNK, CDC42, CHEK2, DRAM1, EIF2B1, EIF4G2, GCLM, GSR, ITGA3, PRKDC, SOD2, SOD3, TXN, TXNRD1 (PMID 25450742)
- MIR15B, MIR21, MIR23A, MIR25, MIR339, MIR374A, MIR572, MIR574, MIR629, MIR630, MIR638, MIR663A (PMID 20145152)
- E2F1, EIF1, ETS2, HBA1, MALAT1, MAPK12, PHLDA1, RGS2, RSRP1, ZNF277 (PMID 21603599)
- ARHGEF26, EDNRB, GPR20, HLA-F, NT5C2, POLM, USP36 (PMID 20849824)
- AXL, ETV4, FANCG, FOSL1, MCM2, MT3, TRAP1 (PMID 16061661)
- DAD1, EMP3, FASTK, IGFBP6, NOD1, TNFRSF11A, TNFRSF18 (PMID 21278888)
- FGFR3, ITGA9, ITGB4, MMP10, MMP15, MMP16 (PMID 12066199)
- MMP2, NANOG, POU5F1, SNAI1, TWIST1, VIM (PMID 21618587)
- BAK1, CDKN1A, FAS, PCNA, SAA1 (PMID 11099651)
- AKR1C1, AKR1C3, PSMB10, PSMB9 (PMID 23165153)
- DDC, HTR2A, MAOA, TPH1 (PMID 34560070)
- ALDH1A1, FTL, KLF4 (PMID 33969609)
- BMP4, EDN1, THBS1 (PMID 21674241)
- CALB1, HAVCR1, TIMP1 (PMID 23287709)
- CASP3, TNFRSF10B, TNFSF10 (PMID 20623264)
- CASP7, DFFB, TNFRSF9 (PMID 18483502)
- ABCB1, CYP3A4 (PMID 15650019)
- ACVR1C, NODAL (PMID 21224400)
- BAD, BIK (PMID 20878077)
- BCL2L11, CDKN1B (PMID 21092744)
- CDKN2A, GADD45A (PMID 16797627)
- DDIT3, JUN (PMID 11592233)
- ERCC1, LRP1 (PMID 21165580)
- IL1B, IL6 (PMID 35279909)
- ABCC1, ABCC5 (PMID 39179137)
- MT1A, MT2A (PMID 12680227)
- SLC31A1, SP1 (PMID 22914438)
- WNT3, WNT4 (PMID 23956100)
- ABCC3 (PMID 20737486)
- ADRM1 (PMID 20959455)
- BAX (PMID 15641988)
- BBC3 (PMID 16481741)
- BIRC5 (PMID 15981204)
- BRCA1 (PMID 20623183)
- CASP8 (PMID 21487429)
- CASP9 (PMID 24563380)
- CITED2 (PMID 21660965)
- CKLF (PMID 32918990)
- CYP4A11 (PMID 26558470)
- CYTOR (PMID 24036268)
- ERCC4 (PMID 21996734)
- FABP1 (PMID 18368030)
- FASLG (PMID 16957513)
- GCLC (PMID 27480280)
- IL4R (PMID 14678968)
- MMUT (PMID 19199343)
- NCOA4 (PMID 39353481)
- PTGS2 (PMID 15846114)
- RRM2B (PMID 21704725)
- S100P (PMID 20726978)
- SLC31A2 (PMID 20194531)
- SUV39H1 (PMID 33770205)
- TNF (PMID 21801448)
- TP53 (PMID 15454482)
- TP73 (PMID 37760451)
- TYMS (PMID 16568373)
- VEGFA (PMID 20935474)
- ZFP36 (PMID 26260164)
- ZNF23 (PMID 21965783)

Cisplatin results in decreased expression of mRNA:
- A1CF, AATBC, ABAT, ABCB8, ABCC4, ABL1, ACAP1, ACTG1, ACTRT3, ACYP2, ADAM12, ADAM19, ADAM32, ADAMTS10, ADAMTS15, ADAMTS6, ADAP1, ADCY3, ADGRG1, ADGRG2, ADGRL1, ADORA2A, ADORA2A-AS1, ADPGK-AS1, ADRA1B, ADRA1D, AGER, AGO2, AGO4, AGPAT4-IT1, AGR2, AHI1, AHR, AHRR, AIG1, AJM1, AK8, AKAP12, AKT3, ALDH16A1, ALDH3B1, ALG10, ALG10B, ALMS1, ALMS1P1, ALPK2, ALX3, AMBP, AMH, AMIGO2, AMIGO3, AMMECR1, ANK2, ANKLE2, ANKRD1, ANKRD12, ANKRD18B, ANKRD19P, ANKRD2, ANKRD20A12P, ANKRD34A, ANKRD44, ANKRD50, ANO5, ANO6, ANP32E, ANTXR2, ANXA3, AP3B2, APBB2, APOE, APOH, APPL1, ARAP2, ARFGEF3, ARHGAP11A, ARHGAP33, ARHGAP39, ARHGAP4, ARHGAP5, ARHGDIA, ARHGDIG, ARHGEF17, ARHGEF18, ARHGEF2, ARHGEF26-AS1, ARID1B, ARID5B, ARL13B, ARL5B, ARNT2, ARPC5, ARPIN-AP3S2, ARRDC3, ARRDC4, ARSB, ARSJ, ARTN, ARX, ASGR1, ASIC4, ASPDH, ATAD2, ATAD3A, ATP10A, ATP2A1, ATP2A3, ATP2B1, ATP2B1-AS1, ATP5MK, ATP6V1B1, AUTS2, AVIL, AXIN1, B3GAT2, B3GNT5, B4GALNT4, BAAT, BAHCC1, BAIAP2L2, BAMBI, BARD1, BAZ2B, BBOF1, BBS10, BBS12, BCYRN1, BDKRB2, BDNF-AS, BEGAIN, BEND3P3, BHLHA15, BHLHE41, BICC1, BICD1, BICDL2, BICRA, BMF, BMI1, BMPER, BMPR1B, BNC2, BOC, BOLA3-DT, BORCS8-MEF2B, BRD1, BRD4, BRSK2, BTC, C19orf18 (PMID 27392435)
- C19orf38, C19orf81, C1orf115, C1QL1, C1QL4, C20orf204, C3orf80, C5orf34, C5orf46, C6orf141, C8orf88, C9orf40, CA11, CA5BP1, CA9, CAB39L, CABCOCO1, CABLES1, CACFD1, CACHD1, CACNA1D, CACNA1G, CACNA1H, CACNA2D1, CACTIN, CADM1, CALCB, CALHM2, CALM2, CAMK1D, CAMK2N1, CAMKK1, CAMSAP3, CANX, CAPS2, CASC15, CASKIN2, CASS4, CBARP, CBX5, CCBE1, CCDC102A, CCDC107, CCDC112, CCDC12, CCDC137, CCDC138, CCDC144BP, CCDC146, CCDC149, CCDC154, CCDC157, CCDC171, CCDC18, CCDC181, CCDC28B, CCDC40, CCDC57, CCDC68, CCDC80, CCDC85B, CCDC88A, CCDC88B, CCDC88C, CCDC9, CCER2, CCN2, CCR10, CCSAP, CCT6B, CD37, CD38, CD58, CD8A, CDC42EP1, CDCA5, CDH2, CDH4, CDHR5, CDKL2, CDKN1C, CDKN2AIP, CDSN, CDYL2, CEACAM16, CEACAM19, CEBPA, CEBPD, CELF6, CELSR3, CEND1, CENPA, CENPF, CENPH, CENPK, CEP112, CEP131, CEP162, CEP290, CEP295, CEP295NL, CEP89, CERT1, CFAP119, CFAP184, CFAP53, CFAP69, CFP, CGB8, CHAC2, CHASERR, CHD3, CHD5, CHDH, CHGB, CHMP2B, CHRNA10, CILP2, CIP2A, CITED4, CLCN4, CLDN22, CLDN9, CLEC2D, CLHC1, CLIC4, CLIP1-AS1, CMTM1, CNKSR1, CNKSR2, CNR1, CNTLN, CNTN1, COA6, COBL, COCH, COL12A1, COL18A1, COL1A1, COL20A1, COL4A2, COL4A3, COL5A1, COL5A3, COLQ, COMMD10, CORO2B, CORO7, COTL1, COXFA4L2 (PMID 27392435)
- CPEB1, CPEB2, CPEB3, CPNE4, CPQ, CPS1, CRACD, CREB5, CREBZF, CRYBG1, CRYGS, CSRNP1, CTDSPL2, CTIF, CTNNAL1, CTTNBP2, CTU1, CXCL2, CYB5R4, CYP24A1, CYP26B1, DACT1, DAPK2, DAPK3, DBF4, DBF4B, DBNDD2, DCDC1, DCDC2, DCLK2, DDAH2, DDR2, DDX60, DDX60L, DENND2B, DENND5B, DGCR5, DIAPH3, DIO2, DIP2C, DLC1, DLEU2, DLG4, DLX4, DMXL1, DNAAF11, DNAAF4, DNAH1, DNAH14, DNAH17, DNAH7, DNAI4, DNAJB2, DNAJB9, DNER, DNM1, DOCK10, DOCK11, DOCK2, DOCK3, DOHH, DOK1, DOK3, DOP1B, DOT1L, DPF3, DPY19L1, DPY19L2P3, DRC9, DRD4, DSC2, DSG2-AS1, DTWD1, DUSP23, DVL1, DYRK2, EBF1, EBF4, ECSIT, ECT2, EEA1, EEF1A2, EFCAB6, EFHD1, EFNA2, EFNB2, EGLN1, EGLN2, EGR1, EIF5A2, EMC9, EME2, EML5, ENAH, ENDOG, ENO4, EPB41L2, EPHA5, EPHA5-AS1, ERBB2, EREG, ESAM, ESCO1, ETAA1, ETFRF1, ETS1, EVI5L, EXOC4, EXOC5, EXOSC6, EXPH5, F2RL1, FAM110B, FAM133A, FAM133B, FAM135A, FAM171A2, FAM174A, FAM229A, FAM241A, FAM66A, FAM76B, SACK1E, SACK1G, FAM86FP, FANK1, FAT3, FAXC, FBXL14, FBXL16, FBXL17, FBXL5, FBXO11, FBXO36, FBXW10B, FBXW4, FER, FERMT3, FGA, FGB, FGF1, FGF2, FGFR1, FGFR4, FGL1, FHIP1A, FHIT, FIGN, FJX1, FLNA (PMID 27392435)
- FLRT3, FMC1, FMN2, FMNL1, FMO4, FN1, FN3K, FOXA3, FOXD1, FOXF2, FOXO1, FOXO3, FOXP1, FOXQ1, FRAS1, FREY1, FSCN2, FSD1L, FURIN, FZD2, FZD7, G2E3, GADD45B, GAL3ST1, GAR1, GAS2L3, GATA6, GBP1, GBX2, GCSHP3, GDF1, GDF6, GEM, GEN1, GET4, GFER, GFOD1, GGN, GGT7, GIN1, GINM1, GIP, GIPC1, GJB5, GKAP1, GLCCI1, GLI1, GLI2, GLIPR1, GLIS3, GLIS3-AS1, GLMN, GLP2R, GLRX2, GLS, GMFB, GNA13, GNG11, GNG12, GNG3, GNG5, GNMT, GNRH2, GON7, GOPC, GPAT3, GPC6, GPR157, GPR160, GPR27, GPRASP2, GPT, GREB1L, GREM1, GRID1, GRIK5, GRIP1, GRK6, GSG1, GTF2H2C_2, GTF2IRD1, GUCA1B, GULP1, GXYLT2, GYS2, GZMM, H1-10, H1-4, H1-6, H2AC17, H2AC6, H2AJ, H2BC15, H2BC4, H2BC6, H3C10, H3C13, H4C1, H4C16, H4C3, H4C5, H4C8, H4C9, HABP4, HACD2, HAGHL, HAR1B, HAS2, HAS2-AS1, HAT1, HAUS2, HDAC11, HES4, HES7, HEY1, HIF1A-AS2, HIVEP1, HIVEP3, HKDC1, HLA-F, HLA-H, HLF, HLX, HMMR, HNF1A, HNF4G, HNRNPD, HOMER1, HOMER2, HOXB3, HOXC9, HOXD11, HR, HRK, HS2ST1, HSPB6, HYDIN, ICA1L, IDI2-AS1, IER2, IFI27, IFITM3, IGF2BP1, IGFBP2, IGFBP4, IGFBP7-AS1, IL11, IL15, IL1R1, IL6R (PMID 27392435)
- IL6ST, IMMP2L, IMPA2, INAFM1, ING1, ING5, INHBB, INO80D, INPP4B, INSYN2B, INTS1, IQCJ-SCHIP1, IQCK, IQCN, IRS2, IRX2-DT, ITGA1, ITGA11, ITGB3, ITGB3BP, ITGB6, ITIH4, ITPR2, ITSN1, JADE1, JAK2, JAZF1, JMJD1C, JPH2, JPH3, JUN, JUNB, KAAG1, KANK1, KBTBD11, KCNAB1, KCNG1, KCNH1, KCNH3, KCNIP2, KCNIP4, KCNJ6, KCNS3, KCTD15, KDM6B, KIAA0825, KIAA1549L, KIF11, KIF13B, KIF18A, KIF24, KIF2C, KIF7, KIFAP3, KIFC3, KIRREL3, KLF10, KLF12, KLF2, KLF7, KLHDC7B, KLHL29, KLHL4, KPNA5, KRAS, KRT10, KRT222, KRT7, KRT80, KRT81, KRT83, KRT85, KRT86, KRTAP5-1, KSR2, KYNU, L1CAM, LAG3, LAMA3, LAMA5, LAMB1, LAMB2, LANCL2, LARP6, LATS2, LCLAT1, LCORL, LEMD3, LHB, LHPP, LHX8, LIF, LIMCH1, LIMS1, LIMS2, LINC00304, LINC00312, LINC00313, LINC00319, LINC00473, LINC00602, LINC00641, LINC00869, LINC00926, LINC00937, LINC00964, LINC01239, LINC01341, LINC-PINT, LLGL2, LMBRD1, LMCD1, LMO1, LONP1, LONRF2, LONRF3, LOXL2, LRBA, LRGUK, LRIG1, LRP3, LRRC24, LRRC27, LRRC58, LRRC66, LRRC8C, LRRIQ1, LRRK2, LSM5, LSMEM1, LTA, LTBP1, LY6G6C, LYPD1, LYPLAL1, LYST, MAD2L1, MAFK, MAGI1, MAGI3, MALT1, MAML3, MAMLD1, MAP1LC3A, MAP2, MAP3K14, MAP3K20, MAP7, MAPK8IP1, MAPK8IP2 (PMID 27392435)
- MAPK8IP3, MARCHF9, MARK1, MB21D2, MBD3, MBLAC1, MBLAC2, MCAM, MCIDAS, MCM2, MCOLN3, MCTP1, MCTS2, MDC1, MED15, MEF2D, MELTF, METRN, NTMT1, MEX3D, MFAP4, MFSD12, MIA, MICU3, MIDEAS, MILR1, MINDY2, MIPOL1, MIR100HG, MIR181A1HG, MIR181A2HG, MIR22HG, MIR27B, MIR3661, MIR3911, MIR4737, MIR663AHG, MIR663B, MIRLET7BHG, MIS18A, MIS18BP1, MISP, MMP24, MMP25, MMP7, MN1, MNT, MOB3B, MORN1, MPDZ, MPIG6B, MRC2, MRPL42P5, MRTFA, MSANTD3-TMEFF1, MSC, MSC-AS1, MSI1, MSLN, MSRA, MTBP, MTCL1, MTCL3, MTMR11, MTUS1, MUC1, MYBL2, MYDGF, MYEF2, MYH9, MYO10, MYO15B, MYO1D, MYO5B, MYO5C, MYOCD, MZT2B, N4BP2L1, NAA15, NAA16, NAB2, NALCN, NAP1L2, NAT8, ASPNAT, NAV3, NBEA, NBEAL1, NCCRP1, NCF2, NCK2, NCOR2, NEBL, NEBL-AS1, NEDD4, NEIL1, NEK11, NEK7, NEXN, NF2, NFASC, NFATC1, NFATC2, NFIX, NGEF, NGF, NHSL1, NICOL1, NIPAL2, NIPBL, NIPSNAP3B, NKPD1, NKX2-1, NKX6-1, NLRC5, NME7, NOG, NOXA1, NOXO1, NPB, NPHP4, NPPB, NR1D2, NR1H4, NR2F1, NR2F1-AS1, NR2F2, NR4A3, NR5A2, NRL, NRXN3, NT5C, NUDT17, NUDT3, NUFIP1, NUTM2A, NUTM2D, OAZ3, OBI1, OCLN, ODR4, OGFRL1, OPN3, OSBPL5, OSBPL8, OSGIN2, OSTCP1, OVGP1, OXCT1, P2RX5 (PMID 27392435)
